Caption: Revisited compartmental model of lignin pathway with the shortest feasible metabolic channel. The CCR/CAD channel (V8) appears to be the shortest path that is able to preserve the flow in the ER compartment from complete dilution by cytosol diffusion fluxes
Paper: Mathematical models of lignin biosynthesis. Mojdeh Faraji, et al. Biotechnol Biofuels. 2018;11:34. PMC5806469, F6
Pathway figure: Revisited compartmental model of lignin pathway with the shortest feasible metabolic channel
